solute carrier family 6 (neurotransmitter transporter, GABA) member 13
KEGG ortholog K05046
Symbol: SLC6A13, GAT2

## Pathways
Neuroactive ligand signaling (map04082)
Synaptic vesicle cycle (map04721)
GABAergic synapse (map04727)

## Functional classification
KEGG Orthology (KO) > Brite Hierarchies > Protein families: signaling and cellular processes > Transporters
Transporters > Solute carrier family (SLC) > SLC6: Sodium- and chloride-dependent neurotransmitter transporter

## Genes in model organisms
Homo sapiens (human): SLC6A13
Mus musculus (house mouse): Slc6a13
Rattus norvegicus (rat): Slc6a13
Danio rerio (zebrafish): slc6a13, slc6a22.1, slc6a22.2

## Cross-references
GO: 0005332
TC: 2.A.22.3.8 2.A.22.3.10

## References
Christiansen B et al. Cloning and characterization of a functional human gamma-aminobutyric acid (GABA) transporter, human GAT-2. J Biol Chem 282:19331-41 (2007) doi:10.1074/jbc.M702111200
Conti F et al. GABA transporters in the mammalian cerebral cortex: localization, development and pathological implications. Brain Res Brain Res Rev 45:196-212 (2004) doi:10.1016/j.brainresrev.2004.03.003
